Alterations of chemotherapeutic pharmacokinetic profiles by drug–drug interactions
Alterations of chemotherapeutic pharmacokinetic profiles by drug–drug interactions. Sridhar Mani, et al. Expert Opin Drug Metab Toxicol. ;5(2):109-130. PMC3533254, F3a

A. Factors affecting absorption and distribution of drugs. B. Components of the blood–brain barrier. Diagram of a cerebral capillary enclosed in astrocyte end-feet. Characteristics of the blood–brain barrier are indicated: (1) tight junctions that seal the pathway between the capillary (endothelial) cells; ii) the lipid nature of the cell membranes of the capillary wall that makes them a barrier to water-soluble molecules; (3i), (4) and (5) represent some of the carriers and ion channels; (6) the ‘enzymatic barrier’ that removes molecules from the blood; and vii) the efflux pumps that extrude fat-soluble molecules that have crossed into the cells. From http://answers.com/topic/blood-brain-barrier; courtesy Malcolm Segal. C. Enzymatic biotransformation pathway of 5-flourouracil and DPD. D. Concentration-dependent metabolism of ixabepilone in human liver microsomes. E. Concentration-dependent metabolism of ixabepilone in human cDNA expressed CYP3A4 enzymes F. Results of dynamic docking simulations: 3D representations of the two ligands docked into the active site of CYP3A4 after equilibration and minimization. The closest side chains of the vicinal residues (< 3.0 Å) are represented. Phenylalanine side chains belonging to the CYP3A4 phenylalanine cluster are displayed in orange, basic side chains (Arg) in green. a. Epothilone B; b. one docking mode of ixabepilone. For sake of clarity, the orientation of the representation has been changed with respect to panels a and c; c. the other docking mode of ixabepilone; b and c have similar docking energies according molecular mechanics calculations (see []). G. Relationship of percent PBMCs with microtubule bundles and ixabepilone plasma concentration (see []). H. Relationship between percent PBMCs with microtubule bundles and nadir ANC. The line describes a negative linear fit equation with r2 = 0.32 and curved lines represent 95% CI.ANC: Absolute neutrophil count; DPD: Dihydropyrimidine dehydrogenase; FUH2: Dihydrofluorouracil; PBMC: Peripheral blood mononuclear cell.

Candidate Homo sapiens genes, from OCR of the figure and alias matching: RESF1, LONP1, CD36, FAT1, GANAB
